A lipid-related gene of Danio rerio (LIPID MAPS Proteome Database).

GO process: apoptotic process (IEA); regulation of apoptotic process (IBA)
GO component: lipid particle (IBA)
Domains: CIDE-N_dom

Together, these records describe si:dkey-91f15.6, si:dkey-91f15.6 (Danio rerio).